melithiazol A biosynthetic gene cluster from Melittangium lichenicola (MIBiG BGC0001010)

Organism: Melittangium lichenicola (NCBI taxon 45)
Biosynthetic class: NRPS, Type I; PKS, Type I
Locus: AJ557546.1. Evidence linking the locus to the compound: Heterologous expression
Annotation: completeness complete, quality questionable.

Compounds
- melithiazol A: C20H26N2O4S2, 422.1334 Da; SMILES COC(\C=C\C1=CSC(=N1)C1CSC(=N1)C(C)=C)C(C)C(\OC)=C/C(=O)OC; bioactivity: antifungal, cytotoxic; database ids npatlas:NPA08025

Genes, in cluster order
- CAD89764.1 (84 aa, - strand): hypothetical protein
- CAD89765.1 (348 aa, - strand): hypothetical protein
- CAD89766.1 (478 aa, - strand): hypothetical protein
- CAD89767.1 (450 aa, + strand): hypothetical protein
- CAD89768.1 (187 aa, + strand): hypothetical protein
- CAD89769.1 (232 aa, + strand): hypothetical protein. predicted role: biosynthetic, additional; domains Glycos_transf_2
- CAD89770.1 (452 aa, + strand): hypothetical protein. predicted role: biosynthetic, additional; domains DAO
- CAD89771.1 (320 aa, + strand): hypothetical protein. predicted role: biosynthetic, additional; domain order NAD_binding_4
- CAD89772.1 (118 aa, - strand): hypothetical protein
- melB (CAD89773.1; 1050 aa, + strand): MelB protein. role: scaffold biosynthesis; domain order PKS_KS(Hybrid-KS) - PKS_AT - PKS_PP
- melC (CAD89774.1; 1323 aa, + strand): MelC protein. role: scaffold biosynthesis; domain order Heterocyclization - AMP-binding - PP-binding
- melD (CAD89775.1; 3284 aa, + strand): MelD protein. role: scaffold biosynthesis; domain order Heterocyclization - AMP-binding - PCP - PKS_KS(Hybrid-KS) - PKS_AT - PKS_DH2 - PKS_KR - PKS_PP
- melE (CAD89776.1; 1912 aa, + strand): MelE protein. role: scaffold biosynthesis; domain order PKS_KS(Hybrid-KS) - PKS_AT - oMT - PKS_KR - PKS_PP
- melF (CAD89777.1; 1360 aa, + strand): MelF protein. role: scaffold biosynthesis; domain order PKS_KS(Hybrid-KS) - PKS_AT - oMT - PKS_PP
- melG (CAD89778.1; 1747 aa, + strand): MelG protein. role: scaffold biosynthesis; domain order Condensation_LCL - A-OX - PCP - Thioesterase
- melH (CAD89779.1; 329 aa, + strand): MelH protein
- melJ (CAD89780.1; 335 aa, - strand): MelJ protein. predicted role: biosynthetic, additional
- melK (CAD89781.1; 301 aa, - strand): MelK protein. role: tailoring (shown by heterologous expression)
- CAD89782.1 (595 aa, + strand): hypothetical protein. predicted role: transport

Assembly line
Module 1 on melB (PKS modular): ketosynthase - acyltransferase - ACP
Module 2 on melC (NRPS type1): condensation (Heterocyclization) - adenylation selecting cysteine [Structure-based inference] - oxidase
Module 3 on melD (NRPS type1): condensation (Heterocyclization) - adenylation selecting cysteine [Structure-based inference] - oxidase
Module 4 on melD (PKS modular): ketosynthase - acyltransferase - ketoreductase (stereochemistry B) - dehydratase - ACP
Module 5 on melE (PKS modular): ketosynthase - acyltransferase - ketoreductase (stereochemistry B) - ACP
Module 6 on melF (PKS modular): ketosynthase - acyltransferase - ACP
Module 7 on melG (NRPS type1): condensation (LCL) - adenylation selecting glycine [Structure-based inference]

References: PMID 14583260